Reaction: 3-(3,4-dihydroxyphenyl)pyruvate + H(+) + NADPH = (2R)-3-(3,4-dihydroxyphenyl)lactate + NADP(+)
Mass and charge balanced.
Compounds:
- 3-(3,4-dihydroxyphenyl)pyruvate (MNXM1887; chebi:29055), C9H7O5, charge -1, SMILES O=C([O-])C(=O)CC1=CC(O)=C(O)C=C1
- H(+) (MNXM1; mnx:PROTON), H, charge 1, SMILES [H+]
- NADPH (MNXM738702; chebi:57783), C21H26N7O17P3, charge -4, SMILES NC(=O)C1=CN([C@@H]2O[C@H](COP(=O)([O-])OP(=O)([O-])OC[C@H]3O[C@@H](N4C=NC5=C4N=CN=C5N)[C@H](OP(=O)([O-])[O-])[C@@H]3O)[C@@H](O)[C@H]2O)C=CC1
- (2R)-3-(3,4-dihydroxyphenyl)lactate (MNXM2781; chebi:71492), C9H9O5, charge -1, SMILES O=C([O-])[C@H](O)CC1=CC(O)=C(O)C=C1
- NADP(+) (MNXM5; chebi:58349), C21H25N7O17P3, charge -3, SMILES NC(=O)C1=CC=C[N+]([C@@H]2O[C@H](COP(=O)([O-])OP(=O)([O-])OC[C@H]3O[C@@H](N4C=NC5=C4N=CN=C5N)[C@H](OP(=O)([O-])[O-])[C@@H]3O)[C@@H](O)[C@H]2O)=C1

The same reaction in each source database:
- KEGG: (R)-3-(3,4-Dihydroxyphenyl)lactate + NADP+ <=> 3-(3,4-Dihydroxyphenyl)pyruvate + NADPH + H+
- Rhea: (2R)-3-(3,4-dihydroxyphenyl)lactate + NADP(+) = 3-(3,4-dihydroxyphenyl)pyruvate + NADPH + H(+)
- ModelSEED: NADPH + H+ + 3-(3,4-Dihydroxyphenyl)pyruvate = NADP + R(+)-3,4-dihydroxyphenyllactate

Names: (R)-3-(4-hydroxyphenyl)lactate:NADP+ oxidoreductase; RXN-7632.c; 4-Hydroxyphenyllactate:NAD+ oxidoreductase; rxn1260_m; hydroxyphenylpyruvate reductase
EC numbers: 1.1.1.237 (hydroxyphenylpyruvate reductase)
Source identifiers: KEGG R12252, Rhea 57704, ModelSEED rxn24341, ModelSEED rxn32725
MetaNetX MNXR170976
